L-arginine biosynthesis in Burkholderia pseudomallei (strain 1106a)

Class: Amino-acid biosynthesis

Sub-pathway: L-arginine from L-ornithine and carbamoyl phosphate
Step 2 of 3: Argininosuccinate synthase, gene argG (BURPS1106A_0319), UniProt A3NQI1, EC 6.3.4.5
  L-citrulline + L-aspartate + ATP = 2-(N(omega)-L-arginino)succinate + AMP + diphosphate + H(+) [RHEA:10932]
  Location: Cytoplasm
  Evidence for the pathway: by sequence model

Sub-pathway: N(2)-acetyl-L-ornithine from L-glutamate
Step 2 of 4: Acetylglutamate kinase, gene argB (BURPS1106A_0195), UniProt A3NQ57, EC 2.7.2.8
  N-acetyl-L-glutamate + ATP = N-acetyl-L-glutamyl 5-phosphate + ADP [RHEA:14629]
  Location: Cytoplasm
  Evidence for the pathway: by sequence model
